CTAGE15
Organism: Homo sapiens
Identifier: A4D2H0
Protein name: cTAGE family member 15

Regulation collected from pathway and interaction resources:
- E2F4 (Transcription factor E2F4) regulates transcription of CTAGE15 [HTRIdb; PMID 17531812]

Intercellular roles and location: intracellular, transmembrane